Candidate Homo sapiens genes, from OCR of the figure and alias matching: RB1, CDK6, CDK4, CCND1, VV, CDKN2A, TF

Caption: Left (DNA): Wild-type RB1 may be lost through genomic alterations (e.g., deletions, missense/nonsense mutations, indels or rearrangements) or epigenomic modifications (e.g., methylation of the RB1 gene promoter). Fluorescence in situ hybridization (FISH) is a method for detecting gene copy losses or rearrangements but not point mutations or indels; however, FISH can be performed from very sparse material and allows for in situ visualization of intratumoral heterogeneity. Next generation sequencing that includes exonic regions of the RB1 gene locus may be performed from clinical biopsy specimens or circulating tumor DNA to detect point mutations and indels; these assays also detect rearrangements when located within exonic regions and can usually identify mono- or bi-allelic deletions, though copy number losses are more challenging to detect in samples with low tumor DNA content. Whole genome sequencing would be required to detect complex genomic alterations outside exonic regions of RB1 (not depicted), and specific assays such as bisulfite sequencing would be required to detect epigenetic modifications of the RB1 gene. Middle (Protein): Biallelic loss of the RB1 gene locus leads to loss of RB1 protein expression by immunohistochemistry (IHC), but point mutations and frame shifts may result in expression of a hypofunctional or truncated polypeptide product that could potentially be recognized by RB1 antibodies for IHC. Non-genomic alterations such as epigenetic modifications, decrease in gene transcription/translation, or increased degradation could lead to decreased Rb protein levels by IHC, but the degree of decrease in levels may be indeterminate with regards to functional outcomes. Right (mRNA): Transcriptome-based assays may be performed from clinical biopsy specimens. RNA-based assays may not be able to distinguish upstream mechanisms of Rb pathway loss.
Paper: Retinoblastoma loss in cancer: casting a wider net. Atish D. Choudhury, et al. Clin Cancer Res. 2019 Jul 15;25(14):4199-4201. PMC6635068, F1
Pathway figure: Rb pathway loss and assays for their detection
